MNXR100408: GPAM hs 20 4

Reaction: (5Z,8Z,11Z,14Z)-eicosatetraenoyl-CoA + sn-glycerol 3-phosphate = Alpha hs 20 4 + CoA
Not balanced or not checked.

The same reaction in each source database:
- BiGG GPAM_hs_20_4 (GPAM hs 20 4): Coenzyme A + Alpha hs 20 4[c] = Glycerol 3-phosphate + C20:4-CoA
